Il1f9
Organism: Mus musculus

Receptors in cell-cell communication lists:
Il1rap (Interleukin-1 receptor accessory protein): listed by CellTalkDB, NicheNet v1; predicted; PMID 14734551
Il1rl2 (Interleukin-1 receptor-like 2): listed by CellTalkDB, NicheNet v1; predicted; PMID 14734551
Ifnar1 (Interferon alpha/beta receptor 1): listed by LIANA mouse consensus
Ifnar2 (Interferon alpha/beta receptor 2): listed by LIANA mouse consensus
Il1rap+Il1rl2: listed by LIANA mouse consensus